urate:oxygen oxidoreductase
KEGG reaction R02106

[Equation]
Urate + Oxygen + H2O <=> 5-Hydroxyisourate + Hydrogen peroxide

[Compounds]
H2O (C00001, H2O)
Oxygen (C00007, O2)
Hydrogen peroxide (C00027, H2O2)
Urate (C00366, C5H4N4O3)
5-Hydroxyisourate (C11821, C5H4N4O4)

[Substrate-product pairs]
Urate / 5-Hydroxyisourate (RC02551)
Oxygen / Hydrogen peroxide (RC02755)

[Pathways]
Purine metabolism (map00230)
Metabolic pathways (map01100)
Microbial metabolism in diverse environments (map01120)

[Modules]
Purine degradation, xanthine => urea (M00546)

[Enzymes]
factor-independent urate hydroxylase (EC 1.7.3.3)

[Orthologs]
urate oxidase (uaZ, K00365): Arabidopsis AT2G26230
urate oxidase / 2-oxo-4-hydroxy-4-carboxy-5-ureidoimidazoline decarboxylase (pucL, K16838)

[Cross-references]
RHEA: 21371
